CDK20
Type: protein
Organism: Homo sapiens
Identifier: Q8IZL9
Protein name: Cyclin-dependent kinase 20

Targets:
CDK20 up-regulates CDK2 by phosphorylation at Thr160. PMID 14597612
CDK20 up-regulates CILK1 by phosphorylation at Thr157. PMID 15988018
CDK20 up-regulates the activity of EZH2 by phosphorylation. PMID 25500144